# Sirtuins
Organism: Homo sapiens
Source: HGNC, mainclass

Members (7):
1. SIRT1, SIRT2, SIRT3, SIRT4, SIRT5, SIRT6, SIRT7